Curated chemical-gene interactions, Comparative Toxicogenomics Database
Organism: Corvus macrorhynchos

The compound results in increased expression of mRNA:
- CYP1A5 (PMID 16177242)

Compound: 2,3,3',4,4',5-hexachlorobiphenyl (MeSH C087667)
